Kinetic measurements of one enzymatic reaction
Rhodosporidium toruloides: D-amino-acid oxidase (EC 1.4.3.3), DAO1 (P80324). Source: Engineering the substrate specificity of D-amino-acid oxidase (PMID 12021281).
  - forward direction; recombinant; pH 8.5, 25 °C; concentration(O2) 0.000253 M, kcat/Km(D-Glutamine) 4117 M^-1 s^-1, Km(D-Glutamine) 0.0046 M, kcat 18.92 s^-1
  - forward direction

Reaction: H2O + O2 + D-Glutamine <-> NH3 + H2O2 + 2-Oxoglutaramate (SABIO-RK)